Enzyme: 4-amino-anhydrotetracycline N4-methyltransferase
EC 2.1.1.335
Class: Transferases > Transferring one-carbon groups > Methyltransferases
Systematic name: S-adenosyl-L-methionine:(4S,4aS,12aS)-4-amino-3,10,11,12a-tetrahydroxy-6-methyl-1,12-dioxo-4a,5-dihydro-4H-tetracene-2-carboxamide Nalpha-methyltransferase
Also called: oxyT (gene name); ctcO (gene name)

Reaction:
(1) S-adenosyl-L-methionine + 4-amino-4-de(dimethylamino)anhydrotetracycline = S-adenosyl-L-homocysteine + 4-methylamino-4-de(dimethylamino)anhydrotetracycline
(2) S-adenosyl-L-methionine + 4-methylamino-4-de(dimethylamino)anhydrotetracycline = S-adenosyl-L-homocysteine + anhydrotetracycline

Reactions in KEGG:
4-Amino-anhydrotetracycline + 2 S-Adenosyl-L-methionine <=> Anhydrotetracycline + 2 S-Adenosyl-L-homocysteine (R09191)
S-Adenosyl-L-methionine + 4-Amino-anhydrotetracycline <=> S-Adenosyl-L-homocysteine + 4-Methylamino-4-de(dimethylamino)anhydrotetracycline (R11520)
S-Adenosyl-L-methionine + 4-Methylamino-4-de(dimethylamino)anhydrotetracycline <=> S-Adenosyl-L-homocysteine + Anhydrotetracycline (R11521)

Substrates:
S-adenosyl-L-methionine; 4-amino-4-de(dimethylamino)anhydrotetracycline; 4-methylamino-4-de(dimethylamino)anhydrotetracycline

Products:
S-adenosyl-L-homocysteine; 4-methylamino-4-de(dimethylamino)anhydrotetracycline; anhydrotetracycline

Pathways:
Tetracycline biosynthesis (map00253)
Biosynthesis of type II polyketide products (map01057)
Metabolic pathways (map01100)
Biosynthesis of secondary metabolites (map01110)

Comment:
The enzyme, characterized from the bacterium Streptomyces rimosus, participates in the biosynthesis of tetracycline antibiotics.

Orthologs:
4-amino-anhydrotetracycline N4-methyltransferase (oxyT, ctcO, K14255)

History:
EC 2.1.1.335 created 2016

References:
Zhang W et al. Identifying the minimal enzymes required for anhydrotetracycline biosynthesis. J Am Chem Soc 130:6068-9 (2008) PMID:18422316
